Sphingolipid metabolism in an organism that the file does not name
Subsystem of Published model mus_musculus, a genome-scale metabolic model of an organism that the file does not name. It holds 30 reactions.
The model file names no subsystems; reactions are grouped by the subsystem or pathway that their identifiers have in BiGG, VMH, KEGG or MetaCyc, so a group may be only a fragment of its pathway.

1. Palmitoyl-CoA:L-serine C-palmitoyltransferase (decarboxylating)
   L-Serine + Palmitoyl-CoA => CO2 + 3-Dehydrosphinganine  (cytosol)

2. Sphinganine:NADP+ 3-oxidoreductase
   NADPH + H+ + 3-Dehydrosphinganine => Sphinganine  (cytosol)

3. ATP:sphinganine 1-phosphotransferase
   ATP + Sphinganine => ADP + Sphinganine 1-phosphate  (cytosol)

4. Sphinganine-1-phosphate pamlmitaldehyde-lyase
   Sphinganine 1-phosphate => Ethanolamine phosphate + Hexadecanal  (cytosol)

5. 3-sn-phosphatidate phosphohydrolase
   H2O + Sphinganine 1-phosphate => Sphinganine  (cytosol)

6. acyl-CoA:sphingosine N-acyltransferase
   Acyl-CoA + Sphinganine => Dihydroceramide  (cytosol)

7. N-acylsphingosine amidohydrolase
   H2O + Dihydroceramide => Fatty acid + Sphinganine  (cytosol)

8. rxn07109
   Oxygen + Reduced acceptor + Dihydroceramide => 2 H2O + Acceptor + N-Acylsphingosine  (cytosol)

9. N-Acylsphingosine amidohydrolase
   H2O + N-Acylsphingosine => Fatty acid + Sphingosine  (cytosol)

10. rxn01411
   ATP + Sphingosine => ADP + Sphingosine 1-phosphate  (cytosol)

11. sphinganine-1-phosphate palmitaldehyde-lyase
   Sphingosine 1-phosphate => Ethanolamine phosphate + Hexadecanal  (cytosol)

12. 3-sn-phosphatidate phosphohydrolase
   H2O + Sphingosine 1-phosphate => Sphingosine  (cytosol)

13. UDPglucose:N-acylsphingosine D-glucosyltransferase
   UDP-glucose + N-Acylsphingosine => UDP + Glucosylceramide  (cytosol)

14. D-Glucosyl-N-acylsphingosine glucohydrolase
   H2O + Glucosylceramide => N-Acylsphingosine + alpha-D-Glucose  (cytosol)

15. UDPgalactose:N-acylsphingosine D-galactosyltransferase
   UDP-D-galactose + N-Acylsphingosine => UDP + Galactosylceramide  (cytosol)

16. D-galactosyl-N-acylsphingosine galactohydrolase
   H2O + Galactosylceramide => N-Acylsphingosine + beta-D-Galactose  (cytosol)

17. CDPethanolamine:1,2-diacylglycerol ethanolaminephosphotransferase
   N-Acylsphingosine + CDP-ethanolamine => CMP + Ceramide phosphoethanolamine  (cytosol)

18. CDPcholine:N-acylsphingosine cholinephosphotransferase
   N-Acylsphingosine + CDP-choline => CMP + Sphingomyelin  (cytosol)

19. Sphingomyelin cholinephosphohydrolase
   H2O + Sphingomyelin => N-Acylsphingosine + Choline phosphate  (cytosol)

20. rxn02820
   UDP-D-galactose + Galactosylceramide => UDP + Digalactosylceramide  (cytosol)

21. Digalactosylceramide galactohydrolase
   H2O + Digalactosylceramide => Galactose + Galactosylceramide  (cytosol)

22. 3'-Phosphoadenylylsulfate:galactosylceramide 3'-sulfotransferase
   3'-Phosphoadenylyl sulfate + Galactosylceramide <=> Adenosine 3',5'-bisphosphate + Sulfatide  (cytosol)

23. Sulfatide sulfohydrolase;
   H2O + Sulfatide => Sulfate + Galactosylceramide  (cytosol)

24. 3'-Phosphoadenylylsulfate:digalactosylceramide 3'-sulfotransferase
   3'-Phosphoadenylyl sulfate + Digalactosylceramide => Adenosine 3',5'-bisphosphate + Digalactosylceramidesulfate  (cytosol)

25. rxn02408
   UDP-D-galactose + Glucosylceramide => UDP + beta-D-Galactosyl-1,4-beta-D-glucosylceramide  (cytosol)

26. beta-D-Galactosyl-1,4-beta-D-glucosylceramide galactohydrolase
   H2O + beta-D-Galactosyl-1,4-beta-D-glucosylceramide => beta-D-Galactose + Glucosylceramide  (cytosol)

27. ATP:ceramide 1-phosphotransferase
   ADP + Ceramide 1-phosphate => ATP + N-Acylsphingosine  (cytosol)

28. Acylneuraminyl hydrolase
   H2O + GM4 => N-Acetylneuraminate + Galactosylceramide  (cytosol)

29. 3-sn-phosphatidate phosphohydrolase
   H2O + Ceramide 1-phosphate => N-Acylsphingosine  (cytosol)

30. Phytoceramide amidohydrolase
   H2O + Phytoceramide => Fatty acid + Phytosphingosine  (cytosol)